licR
Bacillus subtilis 168, DBTBS 4.1

Genes
Genes Synonyms Direction Genome position Function COG ID
licR celR - 3962003..3963928 COG3711K

Operon evidence: Northern blotting (2.0 kb transcript)
Reference: Tobisch S, et al. (1997)
Comments: The terminator proposed by Tobisch at el. lacks a T-stretch.

Promoters

Binding factor Regulation Location Absolute position Binding seq.(cis-element) Experimental evidence
SigA Promoter -38:+4 3964002..3964043 GTTCATTGACTTGCCATTCTCTCCATTATAGAATTTATATAC Tobisch S, et al. (1997): PE NB

Terminator

No Data
